A, On the left, HIF‐1 signaling pathway (modified from KEGG hsa04066), showing genes targeted by miRNAs (n = 16) involved in its modulation
Neuroprotective effects of human amniotic fluid stem cells‐derived secretome in an ischemia/reperfusion model. Vanessa Castelli, et al. Stem Cells Transl Med. 2021 Feb;10(2):251-266. PMC7848376, F5

A, On the left, HIF‐1 signaling pathway (modified from KEGG hsa04066), showing genes targeted by miRNAs (n = 16) involved in its modulation. Orange boxes, genes targeted by more than 1 miRNA; yellow boxes, genes targeted by 1 miRNA and in green, not targeted genes. The complete list of target genes is reported in . On the right, the graph showing interactions between miRNAs and related target genes. B, On the left, the Apoptosis pathway (modified from KEGG hsa04201), showing genes targeted by miRNAs (n = 15) involved in its modulation. Orange boxes, genes targeted by more than 1 miRNA; yellow boxes, genes targeted by 1 miRNA and in green, not targeted genes. The complete list of target genes is reported in . On the right, the graph showing interactions between miRNAs and related target genes with pro‐apoptosis and pro‐inflammatory functions

Automatic matches of the figure's words to Homo sapiens gene names (unchecked): BAD, IL2, FADD, BAX, ENDOG
